Irbesartan
Bos taurus, Comparative Toxicogenomics Database, MeSH D000077405

Interactions in context:
- Irbesartan inhibits the reaction [ALB protein results in increased expression of SERPINE1 mRNA] (PMID 20214630)
- Irbesartan inhibits the reaction [ALB protein results in increased expression of TGFB1 mRNA] (PMID 20214630)

Effects on cell and tissue processes:
- Irbesartan inhibits the reaction [ALB protein results in increased apoptotic process], in Kidney Tubules, Proximal, Cell Line (PMID 20214630)
- Irbesartan inhibits the reaction [ALB protein results in increased response to oxidative stress], in Kidney Tubules, Proximal, Cell Line (PMID 20214630)
